Organism: Streptococcus pneumoniae (strain 70585)

Sub-pathway: glycine from L-serine
Step 1 of 1: Serine hydroxymethyltransferase, gene glyA (SP70585_1063), UniProt C1C6Z9, EC 2.1.2.1
  (6R)-5,10-methylene-5,6,7,8-tetrahydrofolate + glycine + H2O = (6S)-5,6,7,8-tetrahydrofolate + L-serine [RHEA:15481]
  Cofactors: pyridoxal 5'-phosphate
  Location: Cytoplasm
  Evidence for the pathway: by sequence model

Pathway: glycine biosynthesis (amino-acid biosynthesis) in Streptococcus pneumoniae (strain 70585).
